MMP9: innate immunity interactions
Curated in InnateDB. Organism: Homo sapiens.

- CHD3 physically interacts with MMP9 (physical interaction; MMP9 dna). chromatin immunoprecipitation assays, epithelial cell, connective tissue, PMID 12431981
- CREBBP interacts with MMP9 (physical association; MMP9 dna). chromatin immunoprecipitation assays, epithelial cell, cervical cancer cell line, PMID 18028425
- Cleavage reaction involving CXCL2 and MMP9 (protein cleavage; MMP9 as enzyme, CXCL2 as enzyme target). protease assay, PMID 18660381
- Cleavage reaction involving CXCL6 and MMP9 (protein cleavage; MMP9 as enzyme, CXCL6 as enzyme target). protease assay, PMID 18660381
- Cleavage reaction involving IL8 and MMP9 (protein cleavage; MMP9 as enzyme, IL8 as enzyme target). protease assay, PMID 17375198; protease assay, PMID 18660381
- Cleavage reaction involving LGALS3 and MMP9 (protein cleavage; MMP9 as enzyme, LGALS3 as enzyme target). protease assay, PMID 7947821
- Cleavage reaction involving MMP9 and Cxcl5 (protein cleavage; MMP9 as enzyme, Cxcl5 as enzyme target). protease assay, PMID 17375198
- Cleavage reaction involving MMP9 and SFTPD (cleavage reaction; MMP9 as enzyme, SFTPD as enzyme target). enzymatic study, PMID 22860023
- Cleavage reaction involving PPBP and MMP9 (protein cleavage; MMP9 as enzyme, PPBP as enzyme target). protease assay, PMID 18660381
- Complex of 3 interactors (physical interaction; MMP9 dna). electrophoretic mobility supershift assay, epithelial cell, Ewing's sarcoma cell, PMID 12105194
- EGR1 interacts with MMP9 (physical association; MMP9 dna). chromatin immunoprecipitation assay, prostate cancer cell line, PMID 19032775
- ELANE interacts with MMP9 (physical association). two hybrid, PMID 19506020
- EP300 interacts with MMP9 (physical association; MMP9 dna). chromatin immunoprecipitation assays, epithelial cell, cervical cancer cell line, PMID 18028425; chromatin immunoprecipitation assay, duct epithelial cell, cholangiocarcinoma cell line, PMID 25217963
- FOS interacts with MMP9 (physical association; MMP9 dna). chromatin immunoprecipitation assays, epithelial cell, cervical cancer cell line, PMID 18028425
- IRF1 physically interacts with MMP9 (physical interaction; MMP9 dna). electrophoretic mobility supershift assay, epithelial cell, Ewing's sarcoma cell, PMID 12105194
- JUND interacts with MMP9 (physical association; MMP9 dna). chromatin immunoprecipitation assays, epithelial cell, cervical cancer cell line, PMID 18028425
- MMP9 interacts with HDAC1 (physical association; MMP9 dna). chromatin immunoprecipitation assay, epithelial cell, connective tissue, PMID 22879913
- MMP9 interacts with LCN2 (physical association). comigration in non denaturing gel electrophoresis, PMID 18077379; coimmunoprecipitation, abdominal aorta, PMID 17721627; coimmunoprecipitation, synovia, PMID 17907186
- MMP9 interacts with LGALS8 (physical association). pull down, neutrophil, peripheral blood, PMID 12881409
- MMP9 physically interacts with LGALS8 (physical interaction). pull down, PMID 12881409
- RELA interacts with MMP9 (physical association; MMP9 dna). chromatin immunoprecipitation assays, epithelial cell, cervical cancer cell line, PMID 18028425; chromatin immunoprecipitation assay, epithelial cell, connective tissue, PMID 22879913; chromatin immunoprecipitation assay, duct epithelial cell, cholangiocarcinoma cell line, PMID 25217963
- RELA physically interacts with MMP9 (physical interaction; MMP9 dna). electrophoretic mobility supershift assay, epithelial cell, Ewing's sarcoma cell, PMID 12105194
- SIRT1 interacts with MMP9 (physical association; MMP9 dna). chromatin immunoprecipitation assay, duct epithelial cell, cholangiocarcinoma cell line, PMID 25217963
- SP1 interacts with MMP9 (physical association; MMP9 dna). chromatin immunoprecipitation assays, epithelial cell, cervical cancer cell line, PMID 18028425